2-Naphthylamine
Mesocricetus auratus, Comparative Toxicogenomics Database, MeSH D015081

Interactions in context:
- NAT1 protein results in increased acetylation of 2-Naphthylamine (PMID 12618593)
- NAT2 gene polymorphism affects the acetylation of 2-Naphthylamine (PMID 12618593)
- NAT2 protein results in increased acetylation of 2-Naphthylamine (PMID 12618593)
